a 5-methylaminomethyl-2-(S-geranyl)thiouridine34 in tRNA (cpd44833) in ModelSEED biochemistry

formula C21H32N3O11P2R2S, charge -1; SMILES *OP(=O)([O-])OC[C@H]1O[C@@H](n2cc(C[NH2+]C)c(=O)nc2SC/C=C(\C)CCC=C(C)C)[C@H](O)[C@@H]1OP(=O)([O-])O*

Synonyms: mnm5geS2U

MetaCyc mnm5GeS2U

Formed in:
- Geranyldiphosphate + tRNA-Containing-5MeAminoMe-2-ThioU <=> PPi + a 5-methylaminomethyl-2-(S-geranyl)thiouridine34 in tRNA (rxn60231)
Consumed in:
- H+ + Selenophosphate + a 5-methylaminomethyl-2-(S-geranyl)thiouridine34 in tRNA <=> (2E)-thiogeraniol + a 5-methylaminomethyl-2-(Se-phospho)selenouridine34 in tRNA (rxn57285)